microRNA: mmu-miR-451a
Species: Mus musculus
Database: miRTarBase
Content: experimentally tested microRNA to target interactions; genes are those of the organism named

Repressed targets with strong evidence (6):
- Ankrd46 (ankyrin repeat domain 46): qRT-PCR, Luciferase reporter assay, Western blot; PMID 25542822
- Cab39 (calcium binding protein 39): Microarray, qRT-PCR, Luciferase reporter assay, Western blot; Luciferase reporter assay, qRT-PCR, Western blot; Western blot, qRT-PCR, Microarray, Luciferase reporter assay; PMID 25362209, 25937278, 23705032
- Irf8 (interferon regulatory factor 8): Immunofluorescence, Luciferase reporter assay, qRT-PCR, Western blot; PMID 28120198
- Mif (macrophage migration inhibitory factor (glycosylation-inhibiting factor)): Microarray, qRT-PCR, Luciferase reporter assay, Western blot; PMID 25362209
- Myc (Myc proto-oncogene, bHLH transcription factor): Luciferase reporter assay (site CGUGAGAGUAAGGAGAACGGUUC); PMID 21464222
- Ywhaz (tyrosine 3-monooxygenase/tryptophan 5-monooxygenase activation protein, zeta polypeptide): Luciferase reporter assay (site UCUGGUUAAGGGCAGAAACGGUUC); PMID 21827757

Weak evidence from HITS-CLIP, PMID 23597149 (1):
Rimoc1

Weak evidence from HITS-CLIP, PMID 25083871 (1):
Zfp644
